Reaction: diphosphate + (-)-germacrene D = (2E,6E)-farnesyl diphosphate
Mass and charge balanced.
Compounds:
- diphosphate (MNXM11; chebi:33019), HO7P2, charge -3, SMILES [H]OP(=O)([O-])OP(=O)([O-])[O-]
- (-)-germacrene D (MNXM733878; chebi:49044), C15H24, charge 0, SMILES C=C1/C=C/[C@H](C(C)C)CC/C(C)=C/CC1
- (2E,6E)-farnesyl diphosphate (MNXM1363833; chebi:175763), C15H25O7P2, charge -3, SMILES CC(C)=CCC/C(C)=C/CC/C(C)=C/COP(=O)([O-])OP(=O)([O-])[O-]

The same reaction in each source database:
- KEGG: trans,trans-Farnesyl diphosphate <=> (-)-Germacrene D + Diphosphate
- MetaCyc: (2E,6E)-farnesyl diphosphate => (-)-germacrene D + diphosphate
- Rhea: (2E,6E)-farnesyl diphosphate = (-)-germacrene D + diphosphate
- ModelSEED: Farnesyldiphosphate = PPi + H+ + (-)-Germacrene D

Names: 2-trans,6-trans-farnesyl-diphosphate diphosphate-lyase [(-)-germacrene D-forming]; 2-trans,6-trans-farnesyl-diphosphate diphosphate-lyase [(-)-Germacrene D-forming]; (-)-germacrene D synthase; (2E,6E)-farnesyl-diphosphate diphosphate-lyase [(-)-germacrene-D-forming]; 2-trans,6-trans-farnesyl-diphosphate diphosphate-lyase; R07648; [(-)-Germacrene D-forming]; germacradienol/germacrene-D synthase
EC numbers: 4.2.3.75 ((-)-germacrene D synthase)
Source identifiers: KEGG R07648, MetaCyc RXN-8562, Rhea 12016, ModelSEED rxn07463
MetaNetX MNXR150023
